Possible Homo sapiens genes, matched automatically to the figure's text: CTNNB1, MUC1, CCND1, MMP7

Caption: Schematic depiction of the mechanism underlying MUC1-mediated Wnt/β-catenin signaling pathway activation and ICC metastasis.
Paper: Mucin 1 promotes tumor progression through activating WNT/β-catenin signaling pathway in intrahepatic cholangiocarcinoma. Fei Song, et al. J Cancer. 2021;12(23):6937-6947. PMC8558653, F5
Pathway figure: Mucin 1 promotes tumor progression through activating WNT/Beta-catenin signaling pathway in intrahepatic cholangiocarcinoma
